Wbscr22, Williams Beuren syndrome chromosome region 22 (Rattus norvegicus)

Lipid-related gene in the LIPID MAPS Proteome Database (LMP013546). Gene ID 368084. UniProt B1H275.

Alternate names: Williams-Beuren syndrome chromosomal region 22 protein;
Map Location: 12q12
GO function: methyltransferase activity (IEA); poly(A) RNA binding (IEA)
Domains: Methyltransferase type 11; S-adenosyl-L-methionine-dependent methyltransferase; Uncharacterised protein family, methyltransferase, Williams-Beuren syndrome